SNRPC (small nuclear ribonucleoprotein polypeptide C)
Signalling relations curated in SPIKE. Organism: Homo sapiens.

- Interacts with: SF3A2 [PMID 17332742]; GIGYF2 (Y2H) [PMID 16120600]; EWSR1 (IP) [PMID 16713569]